Organism: Arabidopsis thaliana
Source: AraCyc 15.0

Reactions in order:
1. H2O + adenosine => D-ribofuranose + adenine (EC 3.2.2.7)
   enzyme: adenosine nucleosidase, encoded by AT5G18870.1, AT5G18890.1; evidence: computational
   enzyme: adenosine nucleosidase, encoded by NSH3 (AT5G18860.1); located in extracellular space, cell wall (sensu Viridiplantae); evidence: experimental, PMID 21235647
   enzyme: adenosine nucleosidase, encoded by URH1 (AT2G36310.1); Km adenosine 700 µM; evidence: experimental, PMID 19293370
2. 5-phospho-α-D-ribose 1-diphosphate + adenine => AMP + diphosphate (EC 2.4.2.7)
   enzyme: adenine phosphoribosyltransferase, encoded by AT4G22570.1; evidence: computational, experimental, PMID 12010467
   enzyme: adenine phosphoribosyltransferase, encoded by AT4G12440.2, AT5G11160.1; evidence: computational
   enzyme: adenine phosphoribosyltransferase, encoded by AT1G27450.3; Km adenine 1 µM; evidence: experimental, PMID 12010467, 8696367
   enzyme: adenine phosphoribosyltransferase, encoded by AT1G80050.1; evidence: computational, experimental, PMID 8696367

Genes (9): NSH5, NSH3, URH1, NSH4, APT3, APT4, APT5, APT1, APT2

This is the pathway adenine and adenosine salvage II

Identifier: PWY-6605
Synonyms: adenosine nucleosides salvage II
Pathway class: Adenine and Adenosine Salvage
Part of: purine nucleosides salvage II (plant)
Evidence: experimental
References: PMID 21235647, 12010467, 8696367

Summary:
Adenosine nucleotides can be synthesized de novo. In that route AMP (AMP) is synthesized via inosine-5'-phosphate (IMP) and adenylo-succinate, which is converted to AMP by the action of adenylosuccinate lyase (see adenosine nucleotides de novo biosynthesis). Note that the free base adenine or the ribonucleoside adenosine are not produced via the de novo pathway.

Many organisms can also recycle adenosine nucleotides by a combination of degradation and salvage pathways. The degradation pathways are responsible for the conversion of the nucleotides to the nucleoside (adenosine) and free base form (adenine), and further degradation to compounds that can be catabolized to basic building blocks (for example, see adenosine nucleotides degradation II).

The pathway described here is found in both prokaryotic and eukaryotic organisms. In it the purine nucleoside is first hydrolyzed to ribose and an adenine base by nucleoside hydrolases. The bases are then converted to the mononucleotide form AMP by adenine-guanine phosphoribosyltransferase, which utilizes 5-phospho-α-D-ribose 1-diphosphate.

The pathway has been described in both prokaryotes [PMID 4328693, 11027694] and green plants [PMID 861230, 12010467].

Other routes from adenosine to AMP are described in adenine and adenosine salvage I and adenine and adenosine salvage VI.
